Relations of Homo sapiens SFSWAP in Comparative Toxicogenomics Database, through Pathway Commons
Gene-to-gene relations here were derived automatically, often by joining two papers through a shared chemical. They need not mean that one gene acts on the other.

SFSWAP has its expression controlled by INS [PMID 28628672].
SFSWAP has its state changed by OGA.
SFSWAP is affected by 3-isobutyl-1-methyl-7H-xanthine [PMID 28628672]; 4,4'-sulfonyldiphenol [PMID 28628672]; Aflatoxin B2 alpha [PMID 30157460]; FR900359 [PMID 37730182]; Vitamin E [PMID 19244175]; aflatoxin B1 [PMID 30157460]; benzo[a]pyrene [PMID 30157460]; bisphenol A [PMID 28628672]; caffeine [PMID 35688186]; cobalt dichloride [PMID 19376846]; coumarin [PMID 35688186]; dexamethasone [PMID 28628672]; doxorubicin [PMID 29803840]; enzyme inhibitor [PMID 23301498]; fulvestrant [PMID 31601247]; indometacin [PMID 28628672]; ivermectin [PMID 32959892]; phenobarbital [PMID 19159669, 23091169]; valproic acid [PMID 23179753, 29154799]; vorinostat [PMID 27188386].